Caption: Biochemical pathway of the disease. Deficiency of homogentisate 1,2-dioxygenase (HGO) in the tyrosine degradation pathway leads to alkaptonuria.
Paper: Impact of chronic kidney disease on the natural history of alkaptonuria. Bernardo Faria, et al. Clin Kidney J. 2012 Aug;5(4):352-355. PMC4393483, F1
Pathway figure: Biochemical pathway of the disease
